MNXR169280: reaction in the MetaNetX namespace

Reaction: GDP + alpha-L-fucosyl-(1->2)-beta-D-galactosyl-(1->3)-N-acetyl-beta-D-glucosaminyl-(1->3)-beta-D-galactosyl-(1->4)-beta-D-glucosyl-(1<->1')-ceramide + H(+) = GDP-beta-L-fucose + Lc4Cer
Mass and charge balanced.
Compounds:
- GDP (MNXM1103285; chebi:58189), C10H12N5O11P2, charge -3, SMILES NC1=NC2=C(N=CN2[C@@H]2O[C@H](COP(=O)([O-])OP(=O)([O-])[O-])[C@@H](O)[C@H]2O)C(=O)N1
- alpha-L-fucosyl-(1->2)-beta-D-galactosyl-(1->3)-N-acetyl-beta-D-glucosaminyl-(1->3)-beta-D-galactosyl-(1->4)-beta-D-glucosyl-(1<->1')-ceramide (MNXM163280; chebi:90802), C36H60N2O27*2, charge 0, SMILES [*]C(=O)N[C@@H](CO[C@@H]1O[C@H](CO)[C@@H](O[C@@H]2O[C@H](CO)[C@H](O)[C@H](O[C@@H]3O[C@H](CO)[C@@H](O)[C@H](O[C@@H]4O[C@H](CO)[C@H](O)[C@H](O)[C@H]4O[C@@H]4O[C@@H](C)[C@@H](O)[C@@H](O)[C@@H]4O)[C@H]3NC(C)=O)[C@H]2O)[C@H](O)[C@H]1O)[C@@H]([*])O
- H(+) (MNXM1; mnx:PROTON), H, charge 1, SMILES [H+]
- GDP-beta-L-fucose (MNXM1364176; chebi:57273), C16H23N5O15P2, charge -2, SMILES C[C@@H]1O[C@H](OP(=O)([O-])OP(=O)([O-])OC[C@H]2O[C@@H](N3C=NC4=C3N=C(N)NC4=O)[C@H](O)[C@@H]2O)[C@@H](O)[C@H](O)[C@@H]1O
- Lc4Cer (MNXM162660; chebi:90800), C30H50N2O23*2, charge 0, SMILES [*]C(=O)N[C@@H](CO[C@@H]1O[C@H](CO)[C@@H](O[C@@H]2O[C@H](CO)[C@H](O)[C@H](O[C@@H]3O[C@H](CO)[C@@H](O)[C@H](O[C@@H]4O[C@H](CO)[C@H](O)[C@H](O)[C@H]4O)[C@H]3NC(C)=O)[C@H]2O)[C@H](O)[C@H]1O)[C@@H]([*])O

The same reaction in each source database:
- Rhea 48792: Lc4Cer + GDP-beta-L-fucose = alpha-L-fucosyl-(1->2)-beta-D-galactosyl-(1->3)-N-acetyl-beta-D-glucosaminyl-(1->3)-beta-D-galactosyl-(1->4)-beta-D-glucosyl-(1<->1')-ceramide + GDP + H(+)
